Ortholog: N-hydroxyarylamine O-acetyltransferase
KEGG ortholog K00675
Symbol: nhoA
EC: 2.3.1.118

Functional classification:
KEGG Orthology (KO) > Not Included in Pathway or Brite > Unclassified: metabolism > Enzymes with EC numbers
Enzymes > 2. Transferases > 2.3  Acyltransferases > 2.3.1  Transferring groups other than aminoacyl groups > 2.3.1.118  N-hydroxyarylamine O-acetyltransferase

Genes in model organisms:
Escherichia coli K-12 MG1655: nhoA
Pseudomonas aeruginosa PAO1: PA4827

Cross-references:
COG: COG2162
GO: 0046990

References:
Watanabe M et al. Involvement of Cys69 residue in the catalytic mechanism of N-hydroxyarylamine O-acetyltransferase of Salmonella typhimurium. Sequence similarity at the amino acid level suggests a common catalytic mechanism of acetyltransferase for S. typhimurium and higher organisms. J Biol Chem 267:8429-36 (1992) PMID:1569093
